Organism: Mus musculus
Source: PhosphoSitePlus regulatory sites

Modified sites with a known effect (18):
- K466 acetylation: NATRIPAkTTPSPKT | function: protein stabilization; intracellular localization | process: transcription, induced; translation, induced | note: increases protein synthesis, K174ac nuclear accumulation, induces rDNA relaxation, nucleolar expansion | PMID 33910019
- T473 phosphorylation: KTTPSPKtPPGSGEP | process: neural plasticity | PMID 35701839; 36186135
- S491 phosphorylation: GERSGYSsPGSPGTP | function: intracellular localization | process: neural plasticity | PMID 24653715; 34453977
- S494 phosphorylation: SGYSSPGsPGTPGSR | function: molecular association, regulation; intracellular localization; protein conformation; phosphorylation | process: endocytosis, induced; cytoskeletal reorganization | protein binding: Tau (induced) | note: increase oligomeric Tau secretion | PMID 21445308; 27834631; 31645758; 34220446; 36232909
- T497 phosphorylation: SSPGSPGtPGSRSRT | function: molecular association, regulation; protein conformation | process: neural plasticity | protein binding: Tau (induced) | PMID 33428131; 34220446; 34453977; 36186135
- T504 phosphorylation: TPGSRSRtPSLPTPP | process: neural plasticity | PMID 33428131
- S506 phosphorylation: GSRSRTPsLPTPPTR | function: molecular association, regulation | protein binding: AKAP5 (induced); PKAR2B (induced); PKACB (induced) | PMID 10460255
- T523 phosphorylation: KKVAVVRtPPKSPSA | function: receptor internalization, induced; intracellular localization; phosphorylation | process: neural plasticity; transcription, induced | PMID 24653715; 27834631; 33428131; 34158075; 34551296; 36186135
- S527 phosphorylation: VVRTPPKsPSASKSR | function: phosphorylation | process: neural plasticity | PMID 27834631; 33428131
- S554 phosphorylation: NVRSKIGsTENLKHQ | domain Tubulin-binding | function: protein degradation; molecular association, regulation; protein conformation | process: neural plasticity | protein binding: Tau (induced) | PMID 17573348; 21445308; 33428131; 34220446
- K566 acetylation: KHQPGGGkVQIINKK | domain Tubulin-binding | function: acetylation | note: Tau acetylated at K556/K573 inhibited mitochondrial biogenesis and mitophagy, and induced mitochondrial fission,  non-acetylated at K556/K573 induced mitochondrial fusion and inhibited mitophagy induced mitochondrial fusion and inhibited mitophagy | PMID 37037158
- K572 acetylation: GKVQIINkKLDLSNV | domain Tubulin-binding | function: molecular association, regulation; acetylation; phosphorylation | note: Y01 prevents in vivo seeding and propagation;  behavioral impairments and pathological changes in tau-transgenic mice; aggregation and propagation;  Y01 promotes microglial tau phagocytosis; required for acetylation and phosphorylation | PMID 33910013; 36917188
- K573 acetylation: KVQIINKkLDLSNVQ | domain Tubulin-binding | function: acetylation | note: Tau acetylated at K556/K573 inhibited mitochondrial biogenesis and mitophagy, and induced mitochondrial fission,  non-acetylated at K556/K573 induced mitochondrial fusion and inhibited mitophagy induced mitochondrial fusion and inhibited mitophagy | PMID 37037158
- K613 acetylation: DLSKVTSkCGSLGNI | domain Tubulin-binding | function: acetylation | process: cytoskeletal reorganization | note: impedes tau  filament  assembly | PMID 28760828
- S648 phosphorylation: RVQSKIGsLDNITHV | domain Tubulin-binding | function: protein degradation | note: LKB1-MARK signaling causes proteasome-mediated degradation of Tau. | PMID 17573348
- S688 phosphorylation: GAEIVYKsPVVSGDT | function: molecular association, regulation; intracellular localization; protein conformation; phosphorylation | process: neural plasticity | protein binding: SNCA (induced) | PMID 21445308; 24653715; 27834631; 31645758; 34453977; 35668361
- S696 phosphorylation: PVVSGDTsPRHLSNV | function: molecular association, regulation; protein conformation; phosphorylation | protein binding: SNCA (induced) | note: dissociates from microtubules (cytoskeleton); Y273 FCGR2B necessary for tau phosphorylation and neurotoxicity | PMID 21445308; 27834631
- S701 phosphorylation: DTSPRHLsNVSSTGS | function: molecular association, regulation | protein binding: AKAP5 (induced); PKAR2B (induced); PKACB (induced) | PMID 10460255

Protein: Mapt (microtubule-associated protein tau)
Protein type: ACETYLTRANSFERASE; Acetyltransferase; Cytoskeletal
UniProt: P10637
